Non-coding RNAs involved in the regulation of radiation tolerance in cervical cancer (A) the relationship between lncRNAs and radiotherapy resistance in cervical cancer
The research progress on radiation resistance of cervical cancer. Meili Liang, et al. Front Oncol. 2024;14(NA). PMC11033433, F7

The Non-coding RNAs involved in the regulation of radiation tolerance in cervical cancer (A) the relationship between lncRNAs and radiotherapy resistance in cervical cancer. (B) miRNAs affect the radiotherapy tolerance of cervical cancer by affecting cell cycle, DNA damage repair and apoptosis through various signaling pathways. (C) circRNAs function in radiotherapy tolerance of cervical cancer

Text mining of the figure suggests these Homo sapiens genes: GAS5, SNHG6, LINC00958, CDK6, YY1, PTEN, RRM2, STYX, CCND1, HOXB7, CXCL1, ELAVL1, MTOR, CRKL, CDKN1A, RAD51, YTHDF2, METTL3
